# DNAJB12-DNAJB14-HSPA8-SGTA complex

Organism: Homo sapiens
Source: CORUM
Cell line: HEK-293T cell
Purification: coimmunoprecipitation
Reference: PMID 24675744

Polyomaviruses, such as SV40, are mobilized out of the ER into the cytosol by binding to SGTA complexed to HSC70-B14-B12. Upon binding of the virus, SGTA and Hsc70 dissociate from the B14-B12 complex.

Subunits (4):
- DNAJB14 (DnaJ heat shock protein family (Hsp40) member B14): DnaJ homolog subfamily B member 14
- SGTA (small glutamine rich tetratricopeptide repeat co-chaperone alpha): Small glutamine-rich tetratricopeptide repeat-containing protein alpha
- HSPA8 (heat shock protein family A (Hsp70) member 8): Heat shock cognate 71 kDa protein
- DNAJB12 (DnaJ heat shock protein family (Hsp40) member B12): DnaJ homolog subfamily B member 12

Functions: ERAD pathway; symbiont entry into host cell; endoplasmic reticulum to cytosol transport
